RHEA:38755: 1-hexadecanoyl-2-(9Z-octadecenoyl)-sn-glycero-3-phosphocholine + N-(acetyl)-sphing-4-enine = 1-(9Z-octadecenoyl)-N-(acetyl)-sphing-4-enine + 1-hexadecanoyl-sn-glycero-3-phosphocholine

Participants:
- 1-hexadecanoyl-2-(9Z-octadecenoyl)-sn-glycero-3-phosphocholine: CHEBI:73001; formula C42H82NO8P, charge 0; SMILES CCCCCCCC/C=C\CCCCCCCC(=O)O[C@H](COC(=O)CCCCCCCCCCCCCCC)COP(=O)([O-])OCC[N+](C)(C)C
- N-(acetyl)-sphing-4-enine [N-acetylsphingosine]: CHEBI:46979; formula C20H39NO3, charge 0; SMILES CCCCCCCCCCCCC/C=C/[C@@H](O)[C@H](CO)NC(C)=O
- 1-(9Z-octadecenoyl)-N-(acetyl)-sphing-4-enine [1-O-oleoyl-N-acetylsphingosine]: CHEBI:76054; formula C38H71NO4, charge 0; SMILES CCCCCCCC/C=C\CCCCCCCC(=O)OC[C@H](NC(C)=O)[C@H](O)/C=C/CCCCCCCCCCCCC
- 1-hexadecanoyl-sn-glycero-3-phosphocholine: CHEBI:72998; formula C24H50NO7P, charge 0; SMILES CCCCCCCCCCCCCCCC(=O)OC[C@@H](O)COP(=O)([O-])OCC[N+](C)(C)C
Reaction SMILES (left to right): CCCCCCCC/C=C\CCCCCCCC(=O)O[C@H](COC(=O)CCCCCCCCCCCCCCC)COP(=O)([O-])OCC[N+](C)(C)C.CCCCCCCCCCCCC/C=C/[C@@H](O)[C@H](CO)NC(C)=O>>CCCCCCCC/C=C\CCCCCCCC(=O)OC[C@H](NC(C)=O)[C@H](O)/C=C/CCCCCCCCCCCCC.CCCCCCCCCCCCCCCC(=O)OC[C@@H](O)COP(=O)([O-])OCC[N+](C)(C)C
Status: approved, chemically balanced.
Specific form of: N-(acetyl)-sphing-4-enine + a 1,2-diacyl-sn-glycero-3-phosphocholine = 1-O-acyl-N-(acetyl)-sphing-4-enine + a 1-acyl-sn-glycero-3-phosphocholine (RHEA:44508)

Enzymes curated in Swiss-Prot (5 proteins, 5 organisms):
- Homo sapiens (Human): PLA2G15, Lysosomal phospholipase A and acyltransferase (Q8NCC3; physiological direction left-to-right; experimental; PMID:29724779)
- Mus musculus (Mouse): Pla2g15, Lysosomal phospholipase A and acyltransferase (Q8VEB4; physiological direction left-to-right; experimental; PMID:16837646, PMID:16880524)
- Bos taurus (Bovine): PLA2G15, Lysosomal phospholipase A and acyltransferase (Q8WMP9; physiological direction left-to-right; by similarity)
- Canis lupus familiaris (Dog) (Canis familiaris): PLA2G15, Lysosomal phospholipase A and acyltransferase (Q6XPZ3; physiological direction left-to-right; by similarity)
- Rattus norvegicus (Rat): Pla2g15, Lysosomal phospholipase A and acyltransferase (Q675A5; physiological direction left-to-right; by similarity)

Literature: PMID:16837646, PMID:29724779
